Precorrin 3A
KEGG compound C05772

[Properties]
* Formula: C43H50N4O16
* Exact mass: 878.3222
* Mol weight: 878.87

[Reactions]
* S-Adenosyl-L-methionine + Precorrin 2 <=> S-Adenosyl-L-homocysteine + Precorrin 3A + H+ (R03948, EC 2.1.1.130)
* Precorrin 3A + Oxygen + NADH + H+ <=> Precorrin 3B + NAD+ + H2O (R05217, EC 1.14.13.83)

[Pathways]
* Porphyrin metabolism (map00860)
* Metabolic pathways (map01100)
* Biosynthesis of cofactors (map01240)

[Modules]
* Cobalamin biosynthesis, aerobic, uroporphyrinogen III => precorrin 2 => cobyrinate a,c-diamide (M00925)

[Cross-references]
* PubChem: 8067
